# Bone marrow failure syndrome 1
Organism: Homo sapiens
Source: DisGeNet, disease

Members (4):
1. CSF2, DNAJC21, ERCC6L2, SRP72